A drug

Properties:
  Formula: C4H9NO3
  Exact mass: 119.0582
  Mol weight: 119.12

Efficacy:
  Supplement (this drug)

This drug is Threonine (USP).
KEGG drug D00041
Also called: L-Threonine (JP19)

Classification:
  Risk category of Japanese OTC drugs > Third-class OTC drugs > Inorganic and organic chemicals > L-Threonine
  Drugs listed in the Japanese Pharmacopoeia > Chemicals

Comment:
  Same as: C00188

Cross-references:
  CAS: 72-19-5
  PubChem: 7847109
  ChEBI: 16857
  PDB-CCD: THR[PDBj]
  LigandBox: D00041
  J-GLOBAL: J21.883I
